Organism: Homo sapiens

Receptors in cell-cell communication lists:
1. ADIPOR1 (Adiponectin receptor protein 1): listed by ConnectomeDB2025; inferred from the human pair; PMID 21836066

Ligand: C1QTNF3
Protein name: Complement C1q tumor necrosis factor-related protein 3